Calcifediol
Homo sapiens, Comparative Toxicogenomics Database, MeSH D002112

Calcifediol results in increased expression of mRNA:
- ALPL, BCL2, IBSP, RUNX2 (PMID 21542014)
- CYP24A1 (PMID 16289102)

Calcifediol results in increased expression of protein:
- ALPL, BCL2, CDKN1A (PMID 21542014)

Calcifediol results in decreased expression of protein:
- BAX, CCND1, PCNA (PMID 21542014)

Calcifediol results in decreased expression of mRNA:
- BAX (PMID 21542014)

Calcifediol affects the secretion of protein:
- INS (PMID 24401716)

Calcifediol results in increased activity of protein:
- VDR (PMID 17997857)

Calcifediol results in increased activity of protein mutant form:
- VDR (PMID 21291553)

Interactions in context:
- Calcifediol inhibits the reaction [TNF protein results in increased phosphorylation of AKT1 protein] (PMID 34255241)
- CYP27B1 protein promotes the reaction [Calcifediol results in increased expression of ALPL mRNA] (PMID 21542014)
- CYP27B1 protein promotes the reaction [Calcifediol results in increased expression of ALPL protein] (PMID 21542014)
- Ketoconazole inhibits the reaction [Calcifediol results in increased expression of ALPL mRNA] (PMID 21542014)
- Ketoconazole inhibits the reaction [Calcifediol results in decreased expression of BAX mRNA] (PMID 21542014)
- Ketoconazole inhibits the reaction [Calcifediol results in increased expression of BCL2 mRNA] (PMID 21542014)
- Calcifediol inhibits the reaction [TNF protein promotes the reaction [BNIP3 protein binds to MAP1LC3B protein]] (PMID 34255241)
- Calcifediol inhibits the reaction [TNF protein results in increased expression of and affects the localization of BNIP3 protein] (PMID 34255241)
- Calcifediol promotes the reaction [[[CD3G protein binds to CD3D protein binds to CD3E protein binds to CD247 protein] which co-treated with CD28 protein] results in increased expression of VDR protein] (PMID 24792400)
- Ketoconazole inhibits the reaction [Calcifediol promotes the reaction [[[CD3G protein binds to CD3D protein binds to CD3E protein binds to CD247 protein] which co-treated with CD28 protein] results in increased expression of VDR protein]] (PMID 24792400)
- Dihydrotestosterone inhibits the reaction [Calcifediol results in increased expression of CYP24A1 mRNA] (PMID 16524720)
- Tretinoin inhibits the reaction [Calcifediol results in increased expression of CYP24A1 mRNA] (PMID 16289102)
- CYP27B1 protein affects the metabolism of Calcifediol (PMID 16061850)
- CYP27B1 protein promotes the reaction [Calcifediol results in increased expression of IBSP mRNA] (PMID 21542014)
- CYP27B1 protein promotes the reaction [Calcifediol results in increased expression of RUNX2 mRNA] (PMID 21542014)
- CYP27B1 protein results in increased hydroxylation of Calcifediol (PMID 21542014)
- Calcifediol inhibits the reaction [TNF protein affects the expression of and results in increased phosphorylation of DNM1L protein] (PMID 34255241)
- Calcifediol inhibits the reaction [TNF protein results in increased expression of HIF1A protein] (PMID 34255241)
- Ketoconazole inhibits the reaction [Calcifediol results in increased expression of IBSP mRNA] (PMID 21542014)
- Calcifediol inhibits the reaction [TNF protein results in increased expression of ICAM1 protein] (PMID 34255241)
- Calcifediol inhibits the reaction [TNF protein results in increased expression of MAP1LC3B protein] (PMID 34255241)
- Calcifediol inhibits the reaction [TNF protein results in increased phosphorylation of MAPK1 protein] (PMID 34255241)
- Calcifediol inhibits the reaction [TNF protein results in increased phosphorylation of MAPK3 protein] (PMID 34255241)
- Calcifediol inhibits the reaction [TNF protein results in increased expression of MFF protein] (PMID 34255241)
- Calcifediol inhibits the reaction [TNF protein results in increased phosphorylation of RELA protein] (PMID 34255241)
- Ketoconazole inhibits the reaction [Calcifediol results in increased expression of RUNX2 mRNA] (PMID 21542014)
- Calcifediol inhibits the reaction [Lipopolysaccharides results in increased expression of TNF mRNA] (PMID 11135059)
- Calcifediol inhibits the reaction [Lipopolysaccharides results in increased expression of TNF protein] (PMID 11135059)
- Ketoconazole inhibits the reaction [Calcifediol inhibits the reaction [Lipopolysaccharides results in increased expression of TNF mRNA]] (PMID 11135059)
- Ketoconazole inhibits the reaction [Calcifediol inhibits the reaction [Lipopolysaccharides results in increased expression of TNF protein]] (PMID 11135059)
- Calcifediol results in decreased degradation of and affects the localization of VDR protein (PMID 24792400)
- VDR protein promotes the reaction [Calcifediol results in increased abundance of Lipids] (PMID 20079722)

Effects on cell and tissue processes:
- Calcifediol inhibits the reaction [[TNF protein affects ATP metabolic process] which results in decreased abundance of Adenosine Triphosphate], in A549 Cells (PMID 34255241)
- [BM 15766 results in increased cellular response to UV-B] which results in increased abundance of Calcifediol, in Foreskin, Dermis, Fibroblasts, Cells, Cultured (PMID 16824767)
- Calcifediol affects cholesterol homeostasis, in Serum (PMID 24401716)
- [Calcifediol affects cholesterol homeostasis] which results in increased abundance of Cholesterol, in Serum (PMID 24401716)
- Calcifediol inhibits the reaction [TNF protein results in increased heterotypic cell-cell adhesion], in A549 Cells (PMID 34255241)
- Calcifediol inhibits the reaction [TNF protein affects mitochondrion organization], in A549 Cells (PMID 34255241)
- Calcifediol results in increased negative regulation of mitotic cell cycle, in Mesenchymal Stem Cells, Cells, Cultured (PMID 21542014)
- CYP27B1 protein promotes the reaction [Calcifediol results in increased negative regulation of mitotic cell cycle], in Mesenchymal Stem Cells, Cells, Cultured (PMID 21542014)
- Calcifediol results in decreased positive regulation of cell population proliferation, in Mesenchymal Stem Cells, Cells, Cultured (PMID 21542014)
- CYP27B1 protein promotes the reaction [Calcifediol results in decreased positive regulation of cell population proliferation], in Mesenchymal Stem Cells, Cells, Cultured (PMID 21542014)
- Calcifediol results in increased positive regulation of osteoblast differentiation, in Mesenchymal Stem Cells, Cells, Cultured (PMID 21542014)
- CYP27B1 protein promotes the reaction [Calcifediol results in increased positive regulation of osteoblast differentiation], in Mesenchymal Stem Cells, Cells, Cultured (PMID 21542014)
- Ketoconazole inhibits the reaction [Calcifediol results in increased positive regulation of osteoblast differentiation], in Mesenchymal Stem Cells, Cells, Cultured (PMID 21542014)
- Calcifediol inhibits the reaction [[TNF protein affects reactive oxygen species metabolic process] which results in increased abundance of Reactive Oxygen Species], in A549 Cells, Mitochondria (PMID 34255241)
- Calcifediol affects regulation of insulin secretion, in Serum (PMID 24401716)
- Calcifediol affects the reaction [TNF protein affects regulation of mitochondrial membrane potential], in A549 Cells, Mitochondria (PMID 34255241)
- Calcifediol affects triglyceride homeostasis, in Serum (PMID 24401716)
- [Calcifediol affects triglyceride homeostasis] which results in increased abundance of Triglycerides, in Serum (PMID 24401716)
- [Imatinib Mesylate results in decreased vitamin D3 metabolic process] which results in decreased chemical synthesis of Calcifediol, in Skin, Keratinocytes, Cell Line (PMID 25501030)
